Testosterone Propionate
Rattus, Comparative Toxicogenomics Database, MeSH D043343

Testosterone Propionate results in increased expression of mRNA:
- GAD2, TXNRD2 (PMID 14967907)
